Organism: Homo sapiens
Source: DisGeNet, disease

Members (83):
- A2M, ABCA7, ABI3, ACE, ACHE, AMFR, APBB2, APOE, APP, ARC, ATP5F1A, BACE1, BAX, BCHE, BCL2, BDNF, BIN1, BLMH, CALM1, CASP3, CD2AP, CD33, CHRNA7, CHRNB2, CLU, CR1, CRH, CST3, CYP2D6, CYP46A1, DHCR24, DPYSL2, EIF2S1, ENO1, EPHA1, ESR1, F2, GAPDHS, GSK3B, HFE, HLA-DRB5, HMOX1, IDE, IGF1, IGF1R, IGF2, IGF2R, IL1B, INS, INSR
- LEP, MAOB, MAPT, MPO, MS4A4A, MTHFR, NCSTN, NOS3, NPY, PAXIP1, PCDH11X, PICALM, PLAU, PLCG2, PPARG, PRNP, PSEN1, PSEN2, PYY, RELN, SLC2A4, SLC30A4, SLC30A6, SOD2, SORL1, TF, TFAM, TNF, TPI1, TPP1, TREM2, VEGFA, VSNL1

Category: Alzheimer's Disease, Focal Onset